Pathway figure: Analysis of Wnt signaling processes in ERK1MO and ERK2MO gene expression profiles
Paper: ERK1 and ERK2 MAPK are key regulators of distinct gene sets in zebrafish embryogenesis. SF Gabby Krens, et al. BMC Genomics. 2008;9:196-196. PMC2390552, F8
Candidate Homo sapiens genes, from OCR of the figure and alias matching: CDX4, NLK, GATA2, SP6, OAT, RAC3, APC, CTNNB1, SOX17, TCL4, GSC

Caption: Analysis of Wnt signaling processes in ERK1MO and ERK2MO gene expression profiles. The Wnt signaling pathways has been overlaid with gene-expression colour criterion and ratios of gene-expression from the program GenMAPP: yellow = up-regulated by ERK1MO (ratio > 1), blue = down-regulated by ERK1MO (ratio <1), red = up-regulated by ERK2MO (ratio > 1), green = down-regulated by ERK2MO (ratio <1), gray = gene is not present on the Agilent zebrafish 22k microarrays or in the GenMAPP database, white = not significantly changed. The genes that were affected in their expression in both ERK1 and ERK2 morphants show multicolored gene-boxes with the expression ratios for both conditions depicted on the right of the gene; the ration for ERK1 knockdown at the top and ERK2 knockdown below. At the right side of the figure a list of responsive target-genes is listed for the Wnt signaling pathway. The bottom right of the figure shows a small representation of the predicted Wnt signaling activity (dark gray) in the wild type embryos, based on the potential range of signals and the expression patterns and range of antagonists adopted from Schier and Talbot (2005), late blastula stage, lateral view, dorsal to right and animal pole to top.
